Type: protein
Organism: Homo sapiens

Targets:
[this protein] down-regulates SPEN by binding. PMID 16287852
[this protein] is a component of BRCA1-C complex (complex); regulator modified by phosphorylation:Ser327. PMID 25400280
[this protein] up-regulates the activity of BRCA1 by relocalization; target in BRCC ubiquitin ligase complex. PMID 24832651
[this protein] up-regulates the activity of BRCC ubiquitin ligase complex (complex) by relocalization. PMID 24832651
[this protein] increases the expression of ATM by transcriptional regulation (indirect). PMID 22832221

Regulator: RBBP8
Identifier: Q99708
Protein name: DNA endonuclease RBBP8